A drug

[Properties]
Formula: C24H29Cl2NO3. C7H6O3
Exact mass: 587.1841
Mol weight: 588.51

[Efficacy]
Antiparkinsonian, Dementia therapeutic agent, Dopamine receptor agonist

[Targets]
DRD1

[Pathways of the targets]
Neuroactive ligand-receptor interaction (hsa04080)
Dopaminergic synapse (hsa04728)

[Class]
Neuropsychiatric agent
DG01472  Dopamine agonist
DG01467  Dopamine D1-receptor agonist

This drug is Mevidalen hydroxybenzoate (USAN).
KEGG drug D11822

[Classification]
Drug groups > Neuropsychiatric agent > DG01472  Dopamine agonist > DG01467  Dopamine D1-receptor agonist > DG03111  Mevidalen
Target-based classification of drugs > G Protein-coupled receptors > Rhodopsin family > Dopamine > DRD1

[Comment]
Treatment of Parkinson's disease and Alzheimer's disease
Chemical structure group: DG03111

[Cross-references]
PubChem: 405226687
